Organism: Streptococcus sanguinis SK36
Source: RegPrecise 3
Regulator type: RNA regulatory element
Size: 1 genes in 1 operons
Method: comparative genomics reconstruction; positions are relative to the first gene's start codon

Regulated operons:
Operon serS
  Element: TATAATAGTCGAAAC... at -202 (score 78.8)
  serS (SSA_1925): Seryl-tRNA synthetase (EC 6.1.1.11)

Regulon: T-box(Ser) regulon
Biological process: Amino acid metabolism
Effector: Ser-tRNA
Regulator family: RF00230
Regulog: T-box(Ser) - Streptococcaceae
